Relations of Homo sapiens SLC4A1 in PhosphoSitePlus, through Pathway Commons

SLC4A1 has its phosphorylation controlled by CSNK1A1 [PMID 1998697, 9108423]; LYN [PMID 1998697, 2065070, 6681814, 10942405, 12070037, 15649129 and 9 more]; SYK [PMID 1998697, 2065070, 6681814, 10942405, 12070037, 15649129 and 9 more].